Relations between molecules in a Homo sapiens pathway from PathBank.
Pathway Commons derived these pairs by rule from the database's reactions. Any PMIDs belong to those reactions, and may not test the pair.

- ABAT catalyses a step that precedes the step catalysed by ALDH2, AOX1; ALDH6A1 [PMID 1527093, 6418146, 10947204, 11238307, 15304357].
- ACAA2 catalyses a step that precedes the step catalysed by ACAT1 [PMID 676035, 3709573, 4721607, 7649996, 7775433, 7923814 and 14 more]; ALDH6A1 [PMID 1527093, 4721607, 6418146, 7649996, 7775433, 7923814 and 11 more]; DBT [PMID 1429740, 2188967, 2914958, 4721607, 7649996, 7775433 and 15 more]; HMGCS2 [PMID 7649996, 7775433, 7893153, 7923814, 9469587, 9568246 and 10 more]; PCCA, PCCB [PMID 3460076, 8188292, 9469587, 9819701, 10407780].
- ACAD8 catalyses a step that precedes the step catalysed by ACADM, ACADS, ACADSB; ECHS1 [PMID 2565344, 3035565, 7558027, 7698750, 8276399, 8824301 and 8 more].
- ACADM catalyses a step that precedes the step catalysed by ACAD8, ACADSB [PMID 1047780, 2565344, 3035565, 7698750, 8276399, 8973539 and 10 more]; ACADS [PMID 1047780, 2565344, 3035565, 7698750, 8276399, 8973539 and 9 more]; ECHS1 [PMID 1047780, 2565344, 3035565, 3597357, 7558027, 7698750 and 19 more]; IVD [PMID 1047780, 8973539, 9214289, 9469587, 9819701, 10407780 and 1 more].
- ACADS catalyses a step that precedes the step catalysed by ACAD8, ACADSB [PMID 2565344, 3035565, 7698750, 8276399, 12359132, 12359260 and 1 more]; ACADM [PMID 2565344, 3035565, 7698750, 8276399, 12359132, 12359260 and 3 more]; ECHS1 [PMID 2565344, 3035565, 3597357, 7558027, 7698750, 8276399 and 9 more]; IVD.
- ACADSB catalyses a step that precedes the step catalysed by ACAD8 [PMID 1047780, 2565344, 3035565, 7698750, 8276399, 8973539 and 8 more]; ACADM [PMID 1047780, 1730577, 1912723, 2565344, 3035565, 7318031 and 14 more]; ACADS [PMID 1047780, 2565344, 3035565, 7698750, 8276399, 8973539 and 9 more]; ECHS1 [PMID 1047780, 1730577, 1912723, 1988037, 2112956, 2565344 and 21 more]; IVD [PMID 1047780, 8973539, 9214289, 9469587, 9819701, 10407780 and 1 more].
- ACAT1 catalyses a step that precedes the step catalysed by ACAA2 [PMID 676035, 3597357, 3709573, 4062874, 4721607, 7649996 and 17 more]; ALDH2; ALDH6A1 [PMID 676035, 1527093, 6418146, 10947204, 17371050, 20167786 and 1 more]; BCKDHA, DBT [PMID 676035, 1429740, 2188967, 2365818, 2914958, 3718468 and 8 more]; BCKDHB [PMID 676035, 1429740, 2188967, 2365818, 2699399, 2914958 and 10 more]; DLD [PMID 676035, 1429740, 1542694, 2188967, 2365818, 2914958 and 19 more]; HMGCS2 [PMID 676035, 3709573, 5725512, 7893153, 11479731, 17371050]; OXCT1 [PMID 10964512, 11756565].
- ALDH6A1 catalyses a step that precedes the step catalysed by ACADM [PMID 1527093, 2565344, 3035565, 7698750, 8276399, 10947204 and 3 more]; ACAT1 [PMID 676035, 1527093, 6418146, 10947204, 17371050]; HMGCS2 [PMID 1527093, 6418146, 7893153, 10947204]; MCCC1, MCCC2 [PMID 10947204, 11170888]; PCCA, PCCB [PMID 1527093, 3460076, 6765947, 8188292, 8434582, 10947204 and 2 more].
- AUH catalyses a step that precedes the step catalysed by HMGCL [PMID 3082934, 8027038, 11129331, 11738050, 12434311].
- BCAT1 catalyses a step that precedes the step catalysed by BCKDHA, BCKDHB [PMID 2365818, 6933702, 9621512].
- BCKDHA catalyses a step that precedes the step catalysed by BCKDHB [PMID 1429740, 2699399, 2914958, 9665099]; PCCA, PCCB [PMID 3718468, 8434582].
- BCKDHB catalyses a step that precedes the step catalysed by BCKDHA; PCCA, PCCB [PMID 3718468, 8434582].
- DBT catalyses a step that precedes the step catalysed by ACAD8 [PMID 1429740, 2365818, 2914958, 11013134]; ACADM [PMID 1429740, 2914958, 11013134]; ACADSB [PMID 1429740, 2914958, 9621512, 11013134]; ACADS, DLD; IVD [PMID 1429740, 2365818, 2914958, 7640268, 9214289]; PCCA, PCCB [PMID 3718468, 8434582].
- DLD catalyses a step that precedes the step catalysed by BCKDHA, HSD17B10; BCKDHB [PMID 1429740, 2699399, 2914958, 9665099, 15355973]; HMGCS2 [PMID 3174635, 7893153, 9045657, 11479731, 12372595, 16049940 and 1 more]; PCCA, PCCB [PMID 3718468, 8434582].
- ECHS1 catalyses a step that precedes the step catalysed by ABAT; ACADM [PMID 1047780, 2565344, 3035565, 7698750, 7923814, 8188708 and 15 more]; ALDH2 [PMID 12654921, 20195903, 20490924]; ALDH6A1 [PMID 1527093, 6418146, 8188708, 10947204, 11580916]; AOX1 [PMID 4452359, 6137188, 7567999, 7834997, 8962082, 11750882]; HIBCH [PMID 8824301, 13457352, 26251176]; HMGCS2 [PMID 7893153, 20195903, 20490924]; HSD17B10 [PMID 1121275, 4452359, 6137188, 7558027, 7567999, 7649996 and 26 more].
- HIBADH catalyses a step that precedes the step catalysed by ABAT [PMID 7527207, 16466957]; ALDH2, AOX1; ALDH6A1 [PMID 1527093, 7527207, 10947204, 13416257, 16466957].
- HIBCH catalyses a step that precedes the step catalysed by ACAA2 [PMID 13457352, 18371312]; ACAT1 [PMID 3709573, 5725512, 8824301, 13457352, 17371050]; ALDH2, ECHS1; ALDH6A1 [PMID 1527093, 8824301, 10947204, 13457352]; BCKDHA, BCKDHB, DBT [PMID 2188967, 2365818, 3718468, 7918575, 8824301, 9621512 and 4 more]; DLD [PMID 2188967, 2365818, 3174635, 3718468, 7918575, 8076640 and 12 more]; HIBADH [PMID 8824301, 13416257, 13457352, 16466957].
- HMGCL catalyses a step that precedes the step catalysed by ACAA2 [PMID 4721607, 7649996, 7775433, 7923814, 8241273, 8440722 and 10 more]; ACAT1 [PMID 676035, 8027038, 8440722, 11129331, 17371050, 20167786 and 1 more]; HMGCS2 [PMID 7893153, 8027038, 8440722, 11129331, 11479731]; OXCT1 [PMID 6016620, 8027038, 8440722, 8751852, 10964512, 11129331 and 1 more].
- HMGCS2 catalyses a step that precedes the step catalysed by ACAA2 [PMID 7649996, 7775433, 7893153, 7923814, 9469587, 9568246 and 10 more]; ACADSB, ALDH2; ACAT1 [PMID 676035, 3709573, 5725512, 7893153, 11479731, 17371050]; ALDH6A1 [PMID 1527093, 6418146, 7893153, 10947204, 11479731]; BCKDHA, DBT [PMID 1429740, 2188967, 2365818, 2914958, 3718468, 7893153 and 6 more]; BCKDHB [PMID 1429740, 2188967, 2365818, 2699399, 2914958, 3718468 and 8 more]; DLD [PMID 1429740, 1542694, 2188967, 2365818, 2914958, 3174635 and 17 more]; HMGCL [PMID 7893153, 8027038, 8440722, 11129331, 11479731].
- HSD17B10 catalyses a step that precedes the step catalysed by ACAA2 [PMID 7567999, 7649996, 7775433, 7846063, 7923814, 7946524 and 15 more]; ALDH2, DLD; HMGCS2 [PMID 7893153, 17143551, 17143552].
- IVD catalyses a step that precedes the step catalysed by ACADM, ACADS, ACADSB.
- MCEE catalyses a step that precedes the step catalysed by MMUT [PMID 1346616, 1670635, 1970180, 1977311, 2567699, 7909321 and 13 more].
- MMUT catalyses a step that precedes the step catalysed by OXCT1 [PMID 1346616, 2567699, 6016620, 8751852, 8990001, 10964512 and 7 more].
- OXCT1 catalyses a step that precedes the step catalysed by ACAA2 [PMID 18371312]; ACAT1 [PMID 3709573, 6016620, 8751852, 10964512, 11756565, 17371050]; HMGCS2 [PMID 6016620, 7893153, 8751852, 10964512, 11479731, 11756565].
- Each of PCCA, PCCB catalyses a step that precedes the step catalysed by MCEE [PMID 3460076, 6765947, 8188292, 8434582, 11481338, 13752080 and 2 more].
- Coenzyme A is consumed under control of ACAA2, ALDH6A1, DBT.
- acetoacetic acid is consumed under control of OXCT1 [PMID 8751852, 11756565].
- acetoacetyl-CoA is consumed under control of HMGCS2.
- acetyl-CoA is consumed under control of ACAT1, HMGCS2.
- water is consumed under control of ALDH2, ALDH6A1, HMGCS2.
- succinyl-CoA is consumed under control of OXCT1.
- (2S,3S)-3-hydroxy-2-methylbutanoyl-CoA is consumed under control of HSD17B10 [PMID 12696021, 15342248].
- (R)-methylmalonyl-CoA is consumed under control of MMUT [PMID 1670635, 1970180, 1977311, 2567699, 7909321, 8990001 and 10 more].
- (S)-methylmalonyl-CoA is consumed under control of MCEE [PMID 11481338, 13934211].
- (3S)-3-hydroxy-3-methylglutaryl-CoA is consumed under control of HMGCL [PMID 8440722, 11111079, 11129331].
- 2-methylacetoacetyl-CoA is consumed under control of ACAA2, HSD17B10.
- 2-methylbutanoyl-CoA is consumed under control of ACADM, ACADS, ACADSB.
- 2-methylcrotonoyl-CoA is consumed under control of ACADM, ECHS1.
- isobutyryl-CoA is consumed under control of ACAD8, ACADM, ACADS, ACADSB.
- 3-methylbut-2-enoyl-CoA is consumed under control of ACADM, MCCC1, MCCC2.
- isovaleryl-CoA is consumed under control of ACADM, IVD.
- trans-3-methylglutaconyl-CoA is consumed under control of AUH [PMID 3082934, 11738050, 12434311].
- propionyl-CoA is consumed under control of PCCA, PCCB [PMID 6765947, 13752080, 16023992].
- Each of L-leucine, L-valine, L-isoleucine is consumed under control of BCAT1 [PMID 6933702, 9165094].
- NAD(+) is consumed under control of ALDH2, ALDH6A1, DLD.
- Each of L-glutamic acid, (S)-3-aminoisobutyric acid is consumed under control of ABAT.
- Each of 3-methyl-2-oxobutanoic acid, lipoamide, 3-methyl-2-oxovaleric acid, 4-methyl-2-oxopentanoic acid, 2-methyl-1-hydroxypropylthiamine diphosphate, 3-Methyl-1-hydroxybutyl-ThPP, thiamine(1+) diphosphate is consumed under control of BCKDHA, BCKDHB.
- hydrogencarbonate is consumed under control of MCCC1, MCCC2 [PMID 7059658, 7356336, 11170888, 11181649, 11406611, 16023992]; PCCA, PCCB [PMID 3460076, 8188292, 8434582].
- Each of S(8)-(2-methylpropanoyl)dihydrolipoamide, S(8)-(3-methylbutanoyl)dihydrolipoamide, S(8)-(2-methylbutanoyl)dihydrolipoamide is consumed under control of DBT.
- dihydrolipoamide is consumed under control of DLD [PMID 15355973].
- methacrylyl-CoA is consumed under control of ACADM; ECHS1 [PMID 9073515, 26251176].
- (S)-methylmalonaldehydic acid is consumed under control of ABAT, ALDH2, ALDH6A1, AOX1.
- (S)-3-hydroxyisobutyryl-CoA is consumed under control of HIBCH [PMID 8824301].
- 3-hydroxyisovaleryl-CoA is consumed under control of ECHS1.
- 2-oxoglutaric acid is consumed under control of ABAT, BCAT1.
- (S)-3-hydroxyisobutyric acid is consumed under control of ECHS1, HIBADH.
- Coenzyme A is used to produce 2-methylbutanoyl-CoA, NADH, acetyl-CoA, dihydrolipoamide, hydrogencarbonate, isobutyryl-CoA, isovaleryl-CoA, propionyl-CoA.
- Each of acetoacetic acid, succinyl-CoA is used to produce acetoacetyl-CoA, succinic acid.
- acetoacetyl-CoA is used to produce (3S)-3-hydroxy-3-methylglutaryl-CoA, Coenzyme A.
- acetyl-CoA is used to produce (3S)-3-hydroxy-3-methylglutaryl-CoA, Coenzyme A, acetoacetyl-CoA.
- water is used to produce (3S)-3-hydroxy-3-methylglutaryl-CoA, Coenzyme A, NADH, methylmalonic acid, propionyl-CoA; hydrogencarbonate [PMID 7011879, 7574487, 7672338, 10677517, 10938543, 11101628 and 10 more].
- (2S,3S)-3-hydroxy-2-methylbutanoyl-CoA is used to produce 2-methylacetoacetyl-CoA [PMID 12696021, 15342248].
- (R)-methylmalonyl-CoA is used to produce succinyl-CoA.
- (S)-methylmalonyl-CoA is used to produce (R)-methylmalonyl-CoA [PMID 11481338, 13934211].
- (3S)-3-hydroxy-3-methylglutaryl-CoA is used to produce acetoacetic acid [PMID 8440722]; acetyl-CoA.
- 2-methylacetoacetyl-CoA is used to produce acetyl-CoA; (2S,3S)-3-hydroxy-2-methylbutanoyl-CoA [PMID 12696021, 15342248]; propionyl-CoA [PMID 17371050].
- 2-methylbutanoyl-CoA is used to produce 2-methylcrotonoyl-CoA.
- 2-methylcrotonoyl-CoA is used to produce (2S,3S)-3-hydroxy-2-methylbutanoyl-CoA, 2-methylbutanoyl-CoA.
- isobutyryl-CoA is used to produce methacrylyl-CoA.
- 3-methylbut-2-enoyl-CoA is used to produce isovaleryl-CoA, trans-3-methylglutaconyl-CoA.
- Each of isovaleryl-CoA, 3-hydroxyisovaleryl-CoA is used to produce 3-methylbut-2-enoyl-CoA.
- trans-3-methylglutaconyl-CoA is used to produce (3S)-3-hydroxy-3-methylglutaryl-CoA.
- propionyl-CoA is used to produce (S)-methylmalonyl-CoA [PMID 6765947, 13752080, 16023992].
- L-leucine is used to produce 4-methyl-2-oxopentanoic acid, L-glutamic acid.
- NAD(+) is used to produce NADH, hydrogencarbonate, hydron, lipoamide, methylmalonic acid, propionyl-CoA.
- L-glutamic acid is used to produce (S)-3-aminoisobutyric acid, 2-oxoglutaric acid.
- L-valine is used to produce 3-methyl-2-oxobutanoic acid, L-glutamic acid.
- Each of 3-methyl-2-oxobutanoic acid, 3-methyl-2-oxovaleric acid is used to produce 2-methyl-1-hydroxypropylthiamine diphosphate.
- L-isoleucine is used to produce 3-methyl-2-oxovaleric acid, L-glutamic acid.
- lipoamide is used to produce S(8)-(2-methylbutanoyl)dihydrolipoamide, S(8)-(2-methylpropanoyl)dihydrolipoamide, S(8)-(3-methylbutanoyl)dihydrolipoamide [PMID 11839747, 12387880, 15576032]; thiamine(1+) diphosphate.
- hydrogencarbonate is used to produce (S)-methylmalonyl-CoA; trans-3-methylglutaconyl-CoA [PMID 7356336, 11181649, 11406611, 16023992].
- S(8)-(2-methylpropanoyl)dihydrolipoamide is used to produce isobutyryl-CoA; dihydrolipoamide [PMID 1429740, 1943690, 2699399, 7963542, 9665099, 10966480].
- dihydrolipoamide is used to produce NADH, hydron; lipoamide [PMID 15355973].
- S(8)-(3-methylbutanoyl)dihydrolipoamide is used to produce isovaleryl-CoA; dihydrolipoamide [PMID 1943690].
- methacrylyl-CoA is used to produce isobutyryl-CoA; (S)-3-hydroxyisobutyryl-CoA [PMID 9073515, 26251176].
- (S)-methylmalonaldehydic acid is used to produce (S)-3-aminoisobutyric acid, 2-oxoglutaric acid, NADH, hydrogen peroxide, hydrogencarbonate, methylmalonic acid, propionyl-CoA.
- (S)-3-hydroxyisobutyryl-CoA is used to produce (S)-3-hydroxyisobutyric acid, Coenzyme A.
- S(8)-(2-methylbutanoyl)dihydrolipoamide is used to produce 2-methylbutanoyl-CoA; dihydrolipoamide [PMID 1943690].
- methylmalonic acid is used to produce (R)-methylmalonyl-CoA.
- 2-oxoglutaric acid is used to produce (S)-methylmalonaldehydic acid, 3-methyl-2-oxobutanoic acid, 3-methyl-2-oxovaleric acid, 4-methyl-2-oxopentanoic acid, L-glutamic acid.
- (S)-3-aminoisobutyric acid is used to produce (S)-methylmalonaldehydic acid, L-glutamic acid.
- (S)-3-hydroxyisobutyric acid is used to produce (S)-methylmalonaldehydic acid.
- 4-methyl-2-oxopentanoic acid is used to produce 3-Methyl-1-hydroxybutyl-ThPP.
- 2-methyl-1-hydroxypropylthiamine diphosphate is used to produce S(8)-(2-methylbutanoyl)dihydrolipoamide, S(8)-(2-methylpropanoyl)dihydrolipoamide, thiamine(1+) diphosphate.
- 3-Methyl-1-hydroxybutyl-ThPP is used to produce S(8)-(3-methylbutanoyl)dihydrolipoamide, thiamine(1+) diphosphate.
- thiamine(1+) diphosphate is used to produce 2-methyl-1-hydroxypropylthiamine diphosphate, 3-Methyl-1-hydroxybutyl-ThPP.
- ABAT controls production of (S)-3-aminoisobutyric acid, (S)-methylmalonaldehydic acid, 2-oxoglutaric acid, L-glutamic acid.
- ACAA2 controls production of acetyl-CoA, propionyl-CoA.
- ACAD8 controls production of methacrylyl-CoA [PMID 9889013, 11013134, 12359132, 14752098].
- ACADM controls production of 2-methylbutanoyl-CoA, 2-methylcrotonoyl-CoA, 3-methylbut-2-enoyl-CoA, isobutyryl-CoA, isovaleryl-CoA; methacrylyl-CoA [PMID 11013134].
- ACADS controls production of 2-methylcrotonoyl-CoA, methacrylyl-CoA.
- ACADSB controls production of 2-methylcrotonoyl-CoA [PMID 10832746, 11013134]; methacrylyl-CoA.
- ACAT1 controls production of Coenzyme A, acetoacetyl-CoA.
- ALDH2 controls production of NADH, methylmalonic acid.
- ALDH6A1 controls production of propionyl-CoA [PMID 1527093, 10947204]; NADH; hydrogencarbonate [PMID 10947204].
- AOX1 controls production of hydrogen peroxide [PMID 43154, 6380540, 11050152, 11306106, 14709625, 22279051]; methylmalonic acid.
- AUH controls production of (3S)-3-hydroxy-3-methylglutaryl-CoA [PMID 3082934, 12434311].
- BCAT1 controls production of 3-methyl-2-oxovaleric acid, 4-methyl-2-oxopentanoic acid, L-glutamic acid; 3-methyl-2-oxobutanoic acid [PMID 16141215].
- BCKDHA controls production of 2-methyl-1-hydroxypropylthiamine diphosphate, 3-Methyl-1-hydroxybutyl-ThPP, S(8)-(2-methylbutanoyl)dihydrolipoamide, S(8)-(2-methylpropanoyl)dihydrolipoamide, S(8)-(3-methylbutanoyl)dihydrolipoamide, thiamine(1+) diphosphate.
- BCKDHB controls production of S(8)-(2-methylpropanoyl)dihydrolipoamide [PMID 2699399, 9665099]; 2-methyl-1-hydroxypropylthiamine diphosphate, 3-Methyl-1-hydroxybutyl-ThPP, S(8)-(2-methylbutanoyl)dihydrolipoamide, S(8)-(3-methylbutanoyl)dihydrolipoamide, thiamine(1+) diphosphate.
- DBT controls production of 2-methylbutanoyl-CoA, dihydrolipoamide, isobutyryl-CoA, isovaleryl-CoA.
- DLD controls production of NADH, hydron; lipoamide [PMID 15355973].
- ECHS1 controls production of (2S,3S)-3-hydroxy-2-methylbutanoyl-CoA, (S)-methylmalonaldehydic acid, 3-methylbut-2-enoyl-CoA; (S)-3-hydroxyisobutyryl-CoA [PMID 9073515, 26251176].
- HIBADH controls production of (S)-methylmalonaldehydic acid.
- HIBCH controls production of (S)-3-hydroxyisobutyric acid, Coenzyme A.
- HMGCL controls production of acetoacetic acid [PMID 8440722]; acetyl-CoA.
- HMGCS2 controls production of Coenzyme A; (3S)-3-hydroxy-3-methylglutaryl-CoA [PMID 1358203, 7893153, 11479731].
- HSD17B10 controls production of (2S,3S)-3-hydroxy-2-methylbutanoyl-CoA; 2-methylacetoacetyl-CoA [PMID 12696021, 15342248].
- IVD controls production of 3-methylbut-2-enoyl-CoA.
- Each of MCCC1, MCCC2 controls production of trans-3-methylglutaconyl-CoA [PMID 7356336, 11170888, 11181649, 11406611, 16023992].
- MCEE controls production of (R)-methylmalonyl-CoA [PMID 11481338, 13934211].
- MMUT controls production of succinyl-CoA.
- OXCT1 controls production of acetoacetyl-CoA, succinic acid.
- Each of PCCA, PCCB controls production of (S)-methylmalonyl-CoA [PMID 6765947, 13752080, 16023992].
- Coenzyme A reacts with (S)-methylmalonaldehydic acid, 2-methylacetoacetyl-CoA, NAD(+), S(8)-(2-methylbutanoyl)dihydrolipoamide, S(8)-(2-methylpropanoyl)dihydrolipoamide, S(8)-(3-methylbutanoyl)dihydrolipoamide, water.
- acetoacetic acid reacts with succinyl-CoA.
- acetoacetyl-CoA reacts with acetyl-CoA, water.
- acetyl-CoA reacts with water.
- water reacts with (S)-methylmalonaldehydic acid, NAD(+).
- Each of 3-methylbut-2-enoyl-CoA, propionyl-CoA reacts with hydrogencarbonate.
- Each of L-leucine, L-valine, L-isoleucine reacts with 2-oxoglutaric acid.
- NAD(+) reacts with (S)-methylmalonaldehydic acid, dihydrolipoamide.
- L-glutamic acid reacts with (S)-methylmalonaldehydic acid.
- Each of 3-methyl-2-oxobutanoic acid, 3-methyl-2-oxovaleric acid, 4-methyl-2-oxopentanoic acid reacts with thiamine(1+) diphosphate.
- lipoamide reacts with 2-methyl-1-hydroxypropylthiamine diphosphate, 3-Methyl-1-hydroxybutyl-ThPP.
- 2-oxoglutaric acid reacts with (S)-3-aminoisobutyric acid.
- 2-methyl-1-hydroxypropylthiamine diphosphate reacts with 3-Methyl-1-hydroxybutyl-ThPP.
- Found in complexes with one another: BCKDHA, BCKDHB [PMID 3593587, 10745006, 14681455, 17329260].

Genes (30): ABAT, ACAA2, ACAD8, ACADM, ACADS, ACADSB, ACAT1, ALDH2, ALDH6A1, AOX1, AUH, BCAT1, BCKDHA, BCKDHB, DBT, DLD, ECHS1, HIBADH, HIBCH, HMGCL, HMGCS2, HSD17B10, IVD, MCCC1, MCCC2, MCEE, MMUT, OXCT1, PCCA, PCCB
Small molecules (47): (2S,3S)-3-hydroxy-2-methylbutanoyl-CoA; (3S)-3-hydroxy-3-methylglutaryl-CoA; (R)-methylmalonyl-CoA; (S)-3-aminoisobutyric acid; (S)-3-hydroxyisobutyric acid; (S)-3-hydroxyisobutyryl-CoA; (S)-methylmalonaldehydic acid; (S)-methylmalonyl-CoA; 2-methyl-1-hydroxypropylthiamine diphosphate; 2-methylacetoacetyl-CoA; 2-methylbutanoyl-CoA; 2-methylcrotonoyl-CoA; 2-oxoglutaric acid; 3-Methyl-1-hydroxybutyl-ThPP; 3-hydroxyisovaleryl-CoA; 3-methyl-2-oxobutanoic acid; 3-methyl-2-oxovaleric acid; 3-methylbut-2-enoyl-CoA; 4-methyl-2-oxopentanoic acid; Coenzyme A; L-glutamic acid; L-isoleucine; L-leucine; L-valine; NAD(+); NADH; S(8)-(2-methylbutanoyl)dihydrolipoamide; S(8)-(2-methylpropanoyl)dihydrolipoamide; S(8)-(3-methylbutanoyl)dihydrolipoamide; acetoacetic acid; acetoacetyl-CoA; acetyl-CoA; dihydrolipoamide; hydrogen peroxide; hydrogencarbonate; hydron; isobutyryl-CoA; isovaleryl-CoA; lipoamide; methacrylyl-CoA; methylmalonic acid; propionyl-CoA; succinic acid; succinyl-CoA; thiamine(1+) diphosphate; trans-3-methylglutaconyl-CoA; water

Pathway: 2-Methyl-3-hydroxybutyryl-CoA Dehydrogenase Deficiency